long-chain-fatty-acid:protein ligase (AMP-forming)
KEGG reaction R01407

Equation
ATP + Long-chain fatty acid + [Protein]-L-cysteine <=> AMP + Diphosphate + [Protein]-S-(long-chain-acyl)-L-cysteine

Compounds
ATP (C00002, C10H16N5O13P3)
Diphosphate (C00013, H4P2O7)
AMP (C00020, C10H14N5O7P)
Long-chain fatty acid (C00638, C3H5O2R)
[Protein]-L-cysteine (C02743, C4H6N2O2SR2)
[Protein]-S-(long-chain-acyl)-L-cysteine (C03371, C7H9N2O3SR3)

Substrate-product pairs
[Protein]-L-cysteine / [Protein]-S-(long-chain-acyl)-L-cysteine (RC00004)
Long-chain fatty acid / [Protein]-S-(long-chain-acyl)-L-cysteine (RC00014)

Enzymes
long-chain-fatty-acid---protein ligase (EC 6.2.1.19)

Cross-references
RHEA: 20104
